Genomic instability leads to Increase, Cell Proliferation
Key event relationship 2418, AOP-Wiki
Upstream event: Genomic instability
Downstream event: Increase, Cell Proliferation

Part of:
- Frustrated phagocytosis leads to malignant mesothelioma (AOP 409)